Organism: Blochmanniella pennsylvanica (strain BPEN)

Sub-pathway: heme O from protoheme
Step 1 of 1: Protoheme IX farnesyltransferase, gene cyoE (BPEN_248), UniProt Q493G3, EC 2.5.1.141
  heme b + (2E,6E)-farnesyl diphosphate + H2O = Fe(II)-heme o + diphosphate [RHEA:28070]
  Location: Cell inner membrane; Multi-pass membrane protein
  Function: Converts heme B (protoheme IX) to heme O by substitution of the vinyl group on carbon 2 of heme B porphyrin ring with a hydroxyethyl farnesyl side group.
  Evidence for the pathway: by sequence model

Pathway: heme O biosynthesis (porphyrin-containing compound metabolism) in Blochmanniella pennsylvanica (strain BPEN).
